Regulated entity: Neuron_maturation
Type: phenotype
Organism: Homo sapiens
Identifier: SIGNOR-PH169

Curated causal relations that act on it:
1. GAMT (Guanidinoacetate N-methyltransferase) up-regulates Neuron_maturation (phenotype) (indirect).
  Evidence (PMID 26319512; in vitro): GAMT enzyme (EC#2.1.1.2) deficiency caused by mutations in the GAMT gene (MIM# 601240) results in the depletion of creatine and accumulation of guanidinoacetate (GAA). Creatine has a buffering and transport function of high-energy phosphates in brain and muscle and is essential for growth cone migration, dendritic and axonal elongation, neurotransmitter release, and co-transmission on gamma amino butyric acid (GABA) postsynaptic receptors in the central nervous system
2. MECP2 (Methyl-CpG-binding protein 2) up-regulates Neuron_maturation (phenotype) (indirect).
  Evidence (PMID 17532643; Mus musculus, hippocampus): Our studies suggest that MeCP2 plays a central role in neuronal maturation, which might be mediated through epigenetic control of expression pathways that are instrumental in both dendritic development and synaptogenesis.
3. IGFBP3 (Insulin-like growth factor-binding protein 3) down-regulates Neuron_maturation (phenotype) (indirect).
  Evidence (PMID 17278996; Mus musculus, brain): IGFBP3 overexpression due to lack of MeCP2 may lead to delayed brain maturation.